# RFC1
Organism: Homo sapiens
Identifier: P35251
Protein name: Replication factor C subunit 1

Regulation collected from pathway and interaction resources:
1. PCNA (DNA sliding clamp PCNA) activates RFC1 [HINT, HPRD, Lit-BM-17, SPIKE; PMID 15225546, 35271311, 8861969, 8999859, 9092549, 9649448, 12045192, 12171929, 10353443, 12192049, 12400013, 24958773, 26496610, 19285992]
2. CASP3 (Caspase-3) activates RFC1 [HPRD, SPIKE, Wang; PMID 9235961, 9351817]
3. ATM (Serine-protein kinase ATM) acts on RFC1 [SPIKE; PMID 17525332]
4. ATR (Serine/threonine-protein kinase ATR) acts on RFC1 [SPIKE; PMID 18077418]
5. BRD4 (Bromodomain-containing protein 4) acts on RFC1 [HPRD, PhosphoPoint; PMID 12192049]
6. CDK1 (Cyclin-dependent kinase 1) inhibits RFC1 [HPRD, PhosphoSite, SIGNOR, iPTMnet; PMID 12930972]
7. CDK4 (Cyclin-dependent kinase 4) acts on RFC1 [HPRD, PhosphoPoint; PMID 10353443]
8. Signalling regulators without a cited paper, each activates RFC1: ATF2, POLD1, POLD2, POLD3, POLD4, POLE, POLE2 [Wang]
9. AR (Androgen receptor) regulates transcription of RFC1 [HTRIdb; PMID 20610535]
10. FOXP3 (Forkhead box protein P3) regulates transcription of RFC1 [HTRIdb; PMID 20554955]
11. Transcription factors without a cited paper, each induces transcription of RFC1: SP1 [TFactS]
12. Small molecules without a cited paper, each acts on RFC1: 148121 [CancerDrugsDB]
13. Phosphorylation at Thr506 by CDK1 [HPRD, PhosphoSite, SIGNOR; PMID 12930972]
14. Phosphorylation at Ser518 by CDK1 [HPRD, PhosphoSite]
15. Binding partners, no direction known: BRCA1 [HPRD, SPIKE; PMID 10783165, 16713569]; RB1 [ELM, LMPID; PMID 11336696]; RFC2 [HINT, HPRD, IntAct, SPIKE, Wang; PMID 15655353, 9488738, 17145710]; RFC3 [HINT, HPRD, SPIKE, Wang; PMID 8692848, 9488738, 17145710]; RFC4 [HINT, SPIKE, Wang; PMID 33961781, 9092549, 9488738, 17145710]; RFC5 [HINT, SPIKE, Wang; PMID 33961781, 9488738, 17145710]; SMC1A [HPRD, SPIKE; PMID 16438930, 17145710]

Intercellular roles and location: intracellular
NetPath pathways: Thymic stromal lymphopoietin (TSLP)